DDB2/DDB1
Type: complex
Organism: Homo sapiens
Identifier: SIGNOR-C39
Members: DDB1, DDB2

Curated causal relations that act on it:
1. DDB1 (DNA damage-binding protein 1) is a component of DDB2/DDB1 (complex).
  Evidence (PMID 9418871; Homo sapiens, HeLa cell): Ddb was identified as a heterodimeric protein (48 and 127 kda) that binds to uv-damaged dna
2. DDB2 (DNA damage-binding protein 2) is a component of DDB2/DDB1 (complex).
  Evidence (PMID 9418871; Homo sapiens): Ddb was identified as a heterodimeric protein (48 and 127 kda) that binds to uv-damaged dna